A compound

Properties
* Formula: C30H40O
* Exact mass: 416.3079
* Mol weight: 416.638

Reactions
* 4,4'-Diaponeurosporene + 2 Reduced acceptor + 2 Oxygen <=> this compound + 2 Acceptor + 3 H2O (R09727, EC 1.14.99.44)
* this compound + Reduced acceptor + Oxygen <=> 4,4'-Diaponeurosporenic acid + Acceptor + H2O (R09728, EC 1.2.99.-)

Pathways
* Carotenoid biosynthesis (map00906)
* Metabolic pathways (map01100)
* Biosynthesis of secondary metabolites (map01110)

Classification
* Lipids > PR  Prenol lipids > PR01 Isoprenoids > PR0106 C30 isoprenoids (triterpenes) > PR010601 Acyclic triterpenoids

This compound is 4,4'-Diaponeurosporen-4-al.
KEGG compound C19839

Cross-references
* PubChem: 135626306
* ChEBI: 79065
* LIPIDMAPS: LMPR0106010040
* KNApSAcK: C00023141
